# CD33
Type: protein
Organism: Homo sapiens
Identifier: P20138
Protein name: Myeloid cell surface antigen CD33

Curated causal relations that act on it:
LCK (Tyrosine-protein kinase Lck) up-regulates CD33 by phosphorylation at Tyr340 (EMDEELHyASLNFHG).
  Evidence (PMID 10887109; Homo sapiens): Human cd33 has two tyrosine residues in its cytoplasmic domain (y340 and y358). When phosphorylated, these tyrosines could function as docking sites for the phosphatases, shp-1 and/or shp-2, enabling cd33 to function as an inhibitory receptor. Lck is effective at phosphorylating y340

blinatumomab (antibody) down-regulates the activity of CD33 by binding.
  Evidence (PMID 25883042; Homo sapiens): Blinatumomab, a bispecific antibody construct targeting CD19, is the most advanced member of bispecific T-cell engager (BiTE®) molecules. all data strongly suggest CD33 as a suitable target antigen for BiTE® therapy in AML.

gemtuzumab ozogamicin (antibody) down-regulates the activity of CD33 by binding.
  Evidence (PMID 11410481; Homo sapiens, acute myeloid leukemia cell): Gemtuzumab ozogamicin (Mylotarg; Wyeth Laboratories, Philadelphia, PA) consists of a semisynthetic derivative of calicheamicin, a cytotoxic antibiotic linked to a recombinant monoclonal antibody directed against the CD33 antigen present on leukemic myeloblasts in most patients with acute myeloid leukemia (AML).